# Cytidine
KEGG drug D07769
Also called: Posilent (TN)

[Properties]
* Formula: C9H13N3O5
* Exact mass: 243.0855
* Mol weight: 243.22

[Efficacy]
* Anti-accommondation disturbance

[Comment]
* Treatment of muscular, accommodative, and nervous eye disorders
* Same as: C00475

[Cross-references]
* CAS: 65-46-3
* PubChem: 51092061
* PDB-CCD: CTN[PDBj]
* LigandBox: D07769
* NIKKAJI: J4.837B
